GSTA1
Organism: Homo sapiens
Identifier: P08263
Protein name: Glutathione S-transferase A1

Regulation collected from pathway and interaction resources:
1. KEAP1 (Kelch-like ECH-associated protein 1) inhibits GSTA1 [NRF2ome; PMID 18476723]
2. NFE2L2 (Nuclear factor erythroid 2-related factor 2) activates (majority of sources) or inhibits GSTA1 [DoRothEA-A, GEREDB, KEGG, SIGNOR, TRRUST, DoRothEA confidence A; PMID 16551619, 17077087, 22459801, 24024136]
3. HNF1A (Hepatocyte nuclear factor 1-alpha) represses transcription of GSTA1 [ExTRI, NTNU.Curated, TFactS, DoRothEA confidence D; PMID 12386123, 17021248]
4. HNF1B (Hepatocyte nuclear factor 1-beta) represses transcription of GSTA1 [ExTRI, NTNU.Curated; PMID 17021248]
5. Small molecules without a cited paper, each acts on GSTA1: 2478, 5865, 5978 [CancerDrugsDB]
6. Binding partners, no direction known: GSTA1 [BioGRID, HINT, HPRD; PMID 1530570, 8663064, 12211029, 15333749, 15893769, 16421451, 19618965, 19959275, 20085333, 20606271, 20833278, 23460799, 27684484, 32822468, 35344726, 36835112, 8331657, 8591048]; GSTA2 [HINT, HPRD; PMID 1530570, 33961781]

Intercellular roles and location: intracellular
SIGNOR pathways: GPCR_HCC; Hepatocellular Tumor